Hypothesized mechanism of coronavirus-induced neuronal damage via oxidative stress and mitochondria dysfunction
Ginkgo Biloba and Long COVID: In Vivo and In Vitro Models for the Evaluation of Nanotherapeutic Efficacy. Thelma Akanchise, et al. Pharmaceutics. 2023 May;15(5). PMC10224264, F3

The hypothesized mechanism of coronavirus-induced neuronal damage via oxidative stress and mitochondria dysfunction. SARS-CoV-2 infection occurs when TMPRSS2 primes the spike proteins for proteolysis, allowing the binding to ACE2. The affinity interaction triggers the binding of Ang II to the angiotensin type 1 receptor (AT1R), activating NADPH oxidase. This leads to mitochondrial electron transport chain (ETC) damage via the release of oxidative and nitrosative species, subsequently increasing the formation of mitochondrial reactive oxygen species (mtROS). The signaling pathways mediated by mtROS trigger the production of inflammatory cytokines, which can compromise the blood–brain barrier, thus resulting in neuronal damage. Additionally, mtROS cause nuclear and mitochondrial damage, which prolongs mitochondrial dysfunction and encourages inflammatory senescence (created with BioRender)

Possible Homo sapiens genes, matched automatically to the figure's text: ACE2, TMPRSS2, ECT, IL1B
